EC 1.1.1.134: dTDP-6-deoxy-L-talose 4-dehydrogenase

Class: Oxidoreductases (EC 1.-.-.-) > Acting on the CH-OH group of donors (EC 1.1.-.-) > With NAD(+) or NADP(+) as acceptor (EC 1.1.1.-)
Reaction catalysed:
- dTDP-6-deoxy-beta-L-talose + NADP(+) = dTDP-4-dehydro-beta-L-rhamnose + NADPH + H(+)
Rhea reactions: dTDP-6-deoxy-beta-L-talose + NADP(+) = dTDP-4-dehydro-beta-L-rhamnose + NADPH + H(+) (RHEA:23648)
Comments:
- Oxidation on the 4-position of the hexose moiety takes place only while the substrate is bound to another enzyme that catalyzes epimerization at C-3 and C-5.
